Glycan: (Gal)2 (GalNAc)1 (GlcNAc)2 (LFuc)1
KEGG glycan G06485

## Properties
  Mass: 1098
  Composition: (Gal)2 (GalNAc)1 (GlcNAc)2 (LFuc)1

## Cross-references
  CCSD
  GlyTouCan: G98003WW
  JCGGDB: JCGG-STR012501
